3alpha,7alpha-dihydroxy-5beta-cholestanate--CoA ligase
Rhea reaction RHEA:21776

Enzyme classification: EC 6.2.1.28, 3alpha,7alpha-dihydroxy-5beta-cholestanate--CoA ligase
Equation: (25R)-3alpha,7alpha-dihydroxy-5beta-cholestan-26-oate + ATP + CoA = (25R)-3alpha,7alpha-dihydroxy-5beta-cholestan-26-oyl-CoA + AMP + diphosphate
Left side:
- (25R)-3alpha,7alpha-dihydroxy-5beta-cholestan-26-oate [(25R)-3α,7α-dihydroxy-5β-cholestan-26-oate]: CHEBI:58750; formula C27H45O4, charge -1; SMILES C[C@H](CCC[C@@H](C)[C@H]1CC[C@H]2[C@@H]3[C@H](O)C[C@@H]4C[C@H](O)CC[C@]4(C)[C@H]3CC[C@]12C)C(=O)[O-]
- ATP [ATP(4−)]: CHEBI:30616; formula C10H12N5O13P3, charge -4; SMILES Nc1ncnc2c1ncn2[C@@H]1O[C@H](COP(=O)([O-])OP(=O)([O-])OP(=O)([O-])[O-])[C@@H](O)[C@H]1O
- CoA [coenzyme A(4−)]: CHEBI:57287; formula C21H32N7O16P3S, charge -4; SMILES CC(C)(COP(=O)([O-])OP(=O)([O-])OC[C@H]1O[C@@H](n2cnc3c(N)ncnc32)[C@H](O)[C@@H]1OP(=O)([O-])[O-])[C@@H](O)C(=O)NCCC(=O)NCCS
Right side:
- (25R)-3alpha,7alpha-dihydroxy-5beta-cholestan-26-oyl-CoA [(25R)-3α,7α-dihydroxy-5β-cholestan-26-oyl-CoA(4−)]: CHEBI:58752; formula C48H76N7O19P3S, charge -4; SMILES C[C@H](CCC[C@@H](C)[C@H]1CC[C@H]2[C@@H]3[C@H](O)C[C@@H]4C[C@H](O)CC[C@]4(C)[C@H]3CC[C@]12C)C(=O)SCCNC(=O)CCNC(=O)[C@H](O)C(C)(C)COP(=O)([O-])OP(=O)([O-])OC[C@H]1O[C@@H](n2cnc3c(N)ncnc32)[C@H](O)[C@@H]1OP(=O)([O-])[O-]
- AMP [adenosine 5'-monophosphate(2−)]: CHEBI:456215; formula C10H12N5O7P, charge -2; SMILES Nc1ncnc2c1ncn2[C@@H]1O[C@H](COP(=O)([O-])[O-])[C@@H](O)[C@H]1O
- diphosphate [diphosphate(3−)]: CHEBI:33019; formula HO7P2, charge -3; SMILES O=P([O-])([O-])OP(=O)([O-])O
Reaction SMILES (left to right): [H][C@@]12C[C@H](O)CC[C@]1(C)[C@@]1([H])CC[C@@]3(C)[C@@]([H])(CC[C@]3([H])[C@H](C)CCC[C@@H](C)C(=O)[O-])[C@]1([H])[C@H](O)C2.NC1=NC=NC2=C1N=CN2[C@@H]1O[C@H](COP(=O)([O-])OP(=O)([O-])OP(=O)([O-])[O-])[C@@H](O)[C@H]1O.CC(C)(COP(=O)([O-])OP(=O)([O-])OC[C@H]1O[C@@H](N2C=NC3=C2N=CN=C3N)[C@H](O)[C@@H]1OP(=O)([O-])[O-])[C@@H](O)C(=O)NCCC(=O)NCCS>>[H][C@@]12C[C@H](O)CC[C@]1(C)[C@@]1([H])CC[C@]3(C)[C@@]([H])([C@]([H])(C)CCC[C@@H](C)C(=O)SCCNC(=O)CCNC(=O)[C@H](O)C(C)(C)COP(=O)([O-])OP(=O)([O-])OC[C@H]4O[C@@H](N5C=NC6=C5N=CN=C6N)[C@H](O)[C@@H]4OP(=O)([O-])[O-])CC[C@@]3([H])[C@]1([H])[C@H](O)C2.NC1=NC=NC2=C1N=CN2[C@@H]1O[C@H](COP(=O)([O-])[O-])[C@@H](O)[C@H]1O.O=P([O-])([O-])OP(=O)([O-])O
Status: approved, chemically balanced.
Gene Ontology function: GO:0047476 3-alpha,7-alpha-dihydroxy-5-beta-cholestanate-CoA ligase activity
Cross-references: MetaCyc 6.2.1.28-RXN; KEGG R04507
Specific form of: a carboxylate + ATP + CoA = an acyl-CoA + AMP + diphosphate (RHEA:24336)

Literature: PMID:3183523
